phenyl-N-tert-butylnitrone
Cavia porcellus, Comparative Toxicogenomics Database, MeSH C029217

Effects on cell and tissue processes:
- phenyl-N-tert-butylnitrone inhibits the reaction [Tetraethyl Lead results in decreased action potential initiation], in Cochlea (PMID 12062763)
- phenyl-N-tert-butylnitrone inhibits the reaction [Tetraethyl Lead results in decreased response to auditory stimulus], in Cochlea (PMID 12062763)
